Organism: Homo sapiens

Regulation collected from pathway and interaction resources:
- AR (Androgen receptor) regulates transcription of [this gene product] [HTRIdb; PMID 20610535]
- FOXP3 (Forkhead box protein P3) regulates transcription of [this gene product] [HTRIdb; PMID 20554955]
- TAL1 (T-cell acute lymphocytic leukemia protein 1) induces transcription of [this gene product] [DoRothEA-A, HTRI, HTRIdb, PAZAR, ReMap, DoRothEA confidence A; PMID 20028976]
- hsa-miR-1-3p targets the mRNA of [this gene product] [miRecords; PMID 15685193]

Intercellular roles and location: intracellular, transmembrane, transmembrane predicted

Target: CHST11
Identifier: Q9NPF2
Protein name: Carbohydrate sulfotransferase 11